Reaction: NADH (MNXM10) + a D-threo-aldono-1,5-lactone (MNXM164717) = NAD(+) (MNXM8) + a D-threo-aldose (MNXM93321)
Not balanced or not checked.

The same reaction in each source database:
- KEGG: D-threo-Aldose + NAD+ <=> D-threo-Aldono-1,5-lactone + NADH + H+
- MetaCyc: a (2S,3R)-aldopyranose + NAD+ => a (2S,3R)-aldono-1,5-lactone + NADH + H+
- Rhea: a D-threo-aldose + NAD(+) = a D-threo-aldono-1,5-lactone + NADH + H(+)
- ModelSEED: NAD + D-threo-Aldose = NADH + H+ + D-threo-Aldono-1,5-lactone

Names: D-threo-aldose:NAD+ 1-oxidoreductase; D-threo-aldose 1-dehydrogenase
EC numbers: 1.1.1.122 (D-threo-aldose 1-dehydrogenase)
Source identifiers: KEGG R07148, MetaCyc D-THREO-ALDOSE-1-DEHYDROGENASE-RXN, Rhea 19645, ModelSEED rxn39791
MetaNetX MNXR110847
